EC 4.1.1.76: arylmalonate decarboxylase (BRENDA) (part 2 of 3)
Reaction: 2-aryl-2-methylmalonate = 2-arylpropanoate + CO2
kcat/KM in Bordetella bronchiseptica: 1.5 mM-1 s-1 for methyl(2-methylprop-1-en-1-yl)propanedioic acid (wild type enzyme) [Okrasa 2009]; 1.7 mM-1 s-1 for (1E)-but-1-en-1-yl(methyl)propanedioic acid (wild type enzyme) [Okrasa 2009]; 2.8 mM-1 s-1 for hydroxy(2-methylprop-1-en-1-yl)propanedioic acid (wild type enzyme) [Okrasa 2009]; 3.3 mM-1 s-1 for 2-hydroxy-2-phenylmalonic acid (wild type enzyme) [Okrasa 2009]; 3.6 mM-1 s-1 for methyl[(1E)-prop-1-en-1-yl]propanedioic acid (wild type enzyme) [Okrasa 2009]; 5.2 mM-1 s-1 for hydroxy[(1E)-prop-1-en-1-yl]propanedioic acid (wild type enzyme) [Okrasa 2009]; 5.5 mM-1 s-1 for 2-vinyl-2-methylmalonic acid (wild type enzyme) [Okrasa 2009]; 5.8 mM-1 s-1 for 2-hydroxy-2-phenylmalonic acid (mutant enzyme M159C) [Okrasa 2009]; 6.5 mM-1 s-1 for 2-hydroxy-2-phenylmalonic acid (mutant enzyme P14V/P15G) [Okrasa 2009]; 6.6 mM-1 s-1 for 2-hydroxy-2-phenylmalonic acid (mutant enzyme G190S/P14V/P15G) [Okrasa 2009]; 10.4 mM-1 s-1 for methyl(phenyl)propanedioic acid (wild type enzyme) [Okrasa 2009]; 25.2 mM-1 s-1 for 2-vinyl-2-methylmalonic acid (mutant enzyme G190A) [Okrasa 2009]; 29.6 mM-1 s-1 for Phenylmalonate (wild type enzyme) [Okrasa 2009]; 40.4 mM-1 s-1 for Phenylmalonate (mutant enzyme M159C) [Okrasa 2009]; 77.2 mM-1 s-1 for Phenylmalonate (mutant enzyme M159S) [Okrasa 2009]; 326 mM-1 s-1 for Phenylmalonate (mutant enzyme P14V/P15G) [Okrasa 2009]; 570 mM-1 s-1 for Phenylmalonate (mutant enzyme M159G) [Okrasa 2009]; 1499 mM-1 s-1 for Phenylmalonate (mutant enzyme M159V) [Okrasa 2009]; 29.53 mM-1 s-1 for 2-phenyl-2-methylmalonate (wild type enzyme, in MOPS buffer (5-10 mM, pH 7.2)) [Wong 2010]; 36.16 mM-1 s-1 for 2-phenyl-2-methylmalonate (ybbR-tagged AMDase, in Tris buffer (0.1 M, pH 8)) [Wong 2010]; 0.0027 mM-1 s-1 for 2-phenylmalonate (mutant enzyme G74C/C188S, pH and temperature not specified in the publication) [Miyauchi 2011]; 0.015 mM-1 s-1 for 2-phenylmalonate (mutant enzyme G74C/C188G, pH and temperature not specified in the publication) [Miyauchi 2011]; 0.062 mM-1 s-1 for 2-phenylmalonate (mutant enzyme Y48F/G74C/C188G, pH and temperature not specified in the publication) [Miyauchi 2011]; 0.56 mM-1 s-1 for 2-phenylmalonate (mutant enzyme G74C/M159L/C188G, pH and temperature not specified in the publication) [Miyauchi 2011]; 2.5 mM-1 s-1 for 2-phenylmalonate (mutant enzyme Y48F/G74C/M159L/C188G, pH and temperature not specified in the publication) [Miyauchi 2011]; 50 mM-1 s-1 for 2-phenylmalonate (wild type enzyme, pH and temperature not specified in the publication) [Miyauchi 2011]
kcat/KM in Bordetella bronchiseptica: 0.0019 mM-1 s-1 for 2-aryl-2-methylmalonate (mutant enzyme G74C/V43A, pH and temperature not specified in the publication) [Kourist 2011]; 0.0034 mM-1 s-1 for 2-aryl-2-methylmalonate (mutant enzyme G74C/M159L, pH and temperature not specified in the publication) [Kourist 2011]; 0.026 mM-1 s-1 for 2-aryl-2-methylmalonate (mutant enzyme G74C, pH and temperature not specified in the publication) [Kourist 2011]; 1 mM-1 s-1 for (4,5-dimethylfuran-2-yl)(hydroxy)propanedioic acid (wild type enzyme, pH and temperature not specified in the publication) [Lewin 2015]; 1.9 mM-1 s-1 for hydroxy(5-methoxyfuran-2-yl)propanedioic acid (wild type enzyme, pH and temperature not specified in the publication) [Lewin 2015]; 3.2 mM-1 s-1 for hydroxy(4-methylfuran-2-yl)propanedioic acid (wild type enzyme, pH and temperature not specified in the publication) [Lewin 2015]; 3.2 mM-1 s-1 for hydroxy(pyridin-3-yl)propanedioic acid (mutant P14V/P15G, pH not specified in the publication, temperature not specified in the publication) [Lewin 2015]; 3.3 mM-1 s-1 for hydroxy(phenyl)propanedioic acid (wild type enzyme, pH and temperature not specified in the publication) [Lewin 2015]; 3.8 mM-1 s-1 for hydroxy(5-methylfuran-2-yl)propanedioic acid (wild type enzyme, pH and temperature not specified in the publication) [Lewin 2015]; 6.4 mM-1 s-1 for (furan-2-yl)(hydroxy)propanedioic acid (wild type enzyme, pH and temperature not specified in the publication) [Lewin 2015]; 9.9 mM-1 s-1 for (1-benzothiophen-5-yl)(hydroxy)propanedioic acid (mutant P14V/P15G, pH not specified in the publication, temperature not specified in the publication) [Lewin 2015]; 11.8 mM-1 s-1 for hydroxy(pyridin-3-yl)propanedioic acid (mutant M159V, pH not specified in the publication, temperature not specified in the publication) [Lewin 2015]; 15.2 mM-1 s-1 for hydroxy(thiophen-2-yl)propanedioic acid (mutant P14V/P15G, pH not specified in the publication, temperature not specified in the publication) [Lewin 2015]; 22.4 mM-1 s-1 for hydroxy(thiophen-2-yl)propanedioic acid (mutant M159V, pH not specified in the publication, temperature not specified in the publication) [Lewin 2015]; 33.9 mM-1 s-1 for (1-benzofuran-2-yl)(hydroxy)propanedioic acid (wild type enzyme, pH and temperature not specified in the publication) [Lewin 2015]; 35.3 mM-1 s-1 for hydroxy(pyridin-3-yl)propanedioic acid (wild type enzyme, pH and temperature not specified in the publication) [Lewin 2015]; 35.3 mM-1 s-1 for hydroxy(pyridin-3-yl)propanedioic acid (wild-type, pH not specified in the publication, temperature not specified in the publication) [Lewin 2015]
kcat/KM in Bordetella bronchiseptica: 38.6 mM-1 s-1 for hydroxy(thiophen-2-yl)propanedioic acid (wild type enzyme, pH and temperature not specified in the publication) [Lewin 2015]; 38.6 mM-1 s-1 for hydroxy(thiophen-2-yl)propanedioic acid (wild-type, pH not specified in the publication, temperature not specified in the publication) [Lewin 2015]; 48.3 mM-1 s-1 for (1-benzothiophen-6-yl)(hydroxy)propanedioic acid (wild type enzyme, pH and temperature not specified in the publication) [Lewin 2015]; 48.3 mM-1 s-1 for (1-benzothiophen-5-yl)(hydroxy)propanedioic acid (wild-type, pH not specified in the publication, temperature not specified in the publication) [Lewin 2015]; 66.6 mM-1 s-1 for (1-benzothiophen-5-yl)(hydroxy)propanedioic acid (mutant M159V, pH not specified in the publication, temperature not specified in the publication) [Lewin 2015]
Specific activity in Bordetella bronchiseptica: 377 µmol/min/mg [Miyamoto 1992a]; 398 µmol/min/mg [Miyamoto 1992b]; 0.05 µmol/min/mg (mutant enzyme G74C/C188S, pH 8.5, 37°C) [Terao 2007b]; 0.07 µmol/min/mg (mutant enzyme S71C/C188S, pH 8.5, 37°C) [Terao 2007b]; 1.3 µmol/min/mg (mutant enzyme C188S, pH 8.5, 37°C) [Terao 2007b]; 467 µmol/min/mg (wild type enzyme, pH 8.5, 37°C) [Terao 2007b]
Variants in Bordetella bronchiseptica: C101S (mutant enzymes Cys101Ser, Cys148Ser, Cys171Ser and Cys188Ser. CD spectra indicate that the conformational differences of Cys101Ser and Cys188Ser compared to that of the native enzyme are not significant. Only Cys188Ser shows a drastic decrease in enzyme activity, indicating that Cys188 is located at the active centre) [Miyazaki 1997]; C148S (mutant enzymes Cys101Ser, Cys148Ser, Cys171Ser and Cys188Ser. CD spectra indicate that the conformational differences of Cys101Ser and Cys188Ser compared to that of the native enzyme are not significant. Only Cys188Ser shows a drastic decrease in enzyme activity, indicating that Cys188 is located at the active centre) [Miyazaki 1997]; C171S (mutant enzymes Cys101Ser, Cys148Ser, Cys171Ser and Cys188Ser. CD spectra indicate that the conformational differences of Cys101Ser and Cys188Ser compared to that of the native enzyme are not significant. Only Cys188Ser shows a drastic decrease in enzyme activity, indicating that Cys188 is located at the active centre) [Miyazaki 1997]; C188S (mutant enzymes Cys101Ser, Cys148Ser, Cys171Ser and Cys188Ser. CD spectra indicate that the conformational differences of Cys101Ser and Cys188Ser compared to that of the native enzyme are not significant. Only Cys188Ser shows a drastic decrease in enzyme activity, indicating that Cys188 is located at the active centre) [Miyazaki 1997]; C188S (activity with methyl(2-thienyl)malonic acid is 0.7% of wild-type activity, activity with methyl(2-naphthyl)malonic acid is 2.8% of the wild-type activity, with formation of the opposite enantiomer) [Ijima 2005]; G74C (activity with methyl(2-thienyl)malonic acid is 0.79% of wild-type activity, activity with methyl(2-naphthyl)malonic acid is 0.44% of the wild-type activity, with formation of the opposite enantiomer) [Ijima 2005]; G74C/C188S (activity with methyl(2-thienyl)malonic acid is 0.42% of wild-type activity, activity with methyl(2-naphthyl)malonic acid is 0.13% of the wild-type activity, with formation of the opposite enantiomer) [Ijima 2005]; C188S (in contrast to the bellshaped pH profile of the wild-type enzyme, the activity of the mutant enzyme C188S retains its full activity from pH 6.0 to pH 11.0) [Matoishi 2004]; G74C/C188S (very low activity) [Terao 2006a]; S36N (activity is about 1/10 compared to that of the wild-type enzyme) [Terao 2006a]; S36N/G74C/C188S (10fold increased activity than the G74C/C188S double mutant enzyme) [Terao 2006a]; G74C (exhibits racemisation activity towards arylpropionates, in addition to its original decarboxylase activity) [Terao 2006b]
Variants in Bordetella bronchiseptica: G74C/C188S (gives the opposite enantiomer of arylpropionate compared to that obtained with the wild type enzyme) [Terao 2006b]; G74C (results in the formation of racemic products) [Miyamoto 2007a]; G74C/C188S (results in the inversion of enantioselectivity to give (S)-alpha-arylpropionate) [Miyamoto 2007a]; G74C/S36N/G74C/C188S (enhanced activity compared to G74C/C188S) [Miyamoto 2007a]; S36N/G74C/C188S (enhanced activity compared to G74C/C188S) [Miyamoto 2007a]; A68C/C188S (no specific activity using phenylmalonate as a substrate) [Terao 2007b]; C188S (mutant exhibits decarboxylation activity and gives the opposite enantiomer to that formed by the wild type enzyme) [Terao 2007b]; G74C/C188S (mutant exhibits decarboxylation activity and gives the opposite enantiomer to that formed by the wild type enzyme) [Terao 2007b]; L72C/C188S (no specific activity using phenylmalonate as a substrate) [Terao 2007b]; L77C/C188S (no specific activity using phenylmalonate as a substrate) [Terao 2007b]; M73C/C188S (no specific activity using phenylmalonate as a substrate) [Terao 2007b]; S71C/C188S (mutant exhibits decarboxylation activity and gives the opposite enantiomer to that formed by the wild type enzyme) [Terao 2007b]; S76C/C188S (no specific activity using phenylmalonate as a substrate) [Terao 2007b]; T75C/C188S (no specific activity using phenylmalonate as a substrate) [Terao 2007b]; V69C/C188S (no specific activity using phenylmalonate as a substrate) [Terao 2007b]; V70C/C188S (no specific activity using phenylmalonate as a substrate) [Terao 2007b]; G74C/C188S (mutated AMDase produces arylpropionate of the opposite enantiomorph to that of the wild-type enzyme, although the enzymatic reaction proceeds with a slower rate than that of the wild type) [Nakasako 2008]; G190A (the mutant shows 4.6% relative activity compared to the wild type enzyme) [Okrasa 2009]; G190S/P14V/P15G (the mutant shows 1.9% relative activity compared to the wild type enzyme) [Okrasa 2009]; M159C (the mutant shows 1.4% relative activity compared to the wild type enzyme using phenylmalonate or methyl(phenyl)propanedioic acid as substrate, the mutant shows 1.7% relative activity compared to the wild type enzyme using 2-hydroxy-2-phenylmalonic acid as substrate) [Okrasa 2009]; M159G (the mutant shows 19% relative activity compared to the wild type enzyme) [Okrasa 2009]; M159S (the mutant shows 2.6% relative activity compared to the wild type enzyme) [Okrasa 2009]
Variants in Bordetella bronchiseptica: M159V (the mutant shows 51% relative activity compared to the wild type enzyme) [Okrasa 2009]; P14V/P15G (the mutant shows 11% relative activity compared to the wild type enzyme using phenylmalonate as substrate, the mutant shows 1.9% relative activity compared to the wild type enzyme using 2-hydroxy-2-phenylmalonic acid as substrate, the mutant shows 1.5% relative activity compared to the wild type enzyme using hydroxy(2-methylprop-1-en-1-yl)propanedioic acid as substrate) [Okrasa 2009]; G74C/C188S (the mutation inverts the enantioselectivity of the enzyme, the mutations have little effect on the structure of the active site) [Obata 2010]; C188S (the activity of the mutant is much lower than that of the native enzyme) [Miyauchi 2011]; G74C (the activity of the mutant is much lower than that of the native enzyme) [Miyauchi 2011]; G74C/C188G (the mutant has a 5.6fold increase in activity compared with the G74C/C188S mutant) [Miyauchi 2011]; G74C/C188S (the mutant has 18000fold reduced activity compared to the wild type enzyme, the (S)-selective arylmalonate decarboxylase variant has a 220fold improved activity in the production of (S)-naproxen with excellent enantioselectivity (99% ee)) [Miyauchi 2011]; G74C/M159L/C188G (the mutant shows a 210fold increase in activity compared with the G74C/C188S mutant) [Miyauchi 2011]; Y48F/G74C/C188G (the mutant shows a 23fold increase in activity compared with the G74C/C188S mutant) [Miyauchi 2011]; Y48F/G74C/M159L/C188G (the mutant shows a 920fold activity increase relative to the G74C/C188S mutant) [Miyauchi 2011]; G74C (the mutant of arylmalonate decarboxylase from Bordatella bronchoseptica has a racemising activity towards profens) [Kourist 2011]; G74C/G190E (inactive) [Kourist 2011]; G74C/G190H (inactive) [Kourist 2011]; G74C/M159L (the mutant shows 14% decarboxylation activity and 165% racemisation activity compared to mutant G74C) [Kourist 2011]; G74C/P14D (inactive) [Kourist 2011]; G74C/V13D (inactive) [Kourist 2011]; G74C/V13D/G190H (inactive) [Kourist 2011]; G74C/V43A (the mutant with shows a 20fold shift towards promiscuous racemisation based on a reduced activity in the decarboxylation reaction and a 2fold increase in the racemisation activity. The mutant shows an extended substrate range, with a 30fold increase in the reaction rate towards ketoprofen) [Kourist 2011]; G74C/M159L/C188G/P14V/P15G (inactive) [Gassmeyer 2016]; G74C/M159L/C188G/V43I/A125P/V156l (contrary to wild-type, mutant synthesizes the (S)-enantiomer of 2-methyl-2-(2-fluoro-4-biphenyl)propionate) [Gassmeyer 2016]
Variants in Bordetella bronchiseptica: M159V (mutant shows increased reaction rates with furanyl malonates) [Lewin 2015]; M159V (the mutant has no activity with hydroxy(phenyl)propanedioic acid compared to the wild type enzyme) [Lewin 2015]; P14V/P15G (mutant displays a trend towards lower Km values than wild-type, with the entire set of malonate substrates tested) [Lewin 2015]; P14V/P15G (the mutant has no activity with hydroxy(phenyl)propanedioic acid compared to the wild type enzyme) [Lewin 2015]; G74C/M159L/C188G/V43I/A125P/V156l (S-selective variant) [Assmann 2017]
Subunits in Bordetella bronchiseptica: monomer (1 * 24000, SDS-PAGE) [Miyamoto 1992a]; monomer (1 * 24734, calculation from nucleotide sequence) [Miyamoto 1992b]; monomer [Nakasako 2008]
Molecular weight in Bordetella bronchiseptica: 22000 Da (gel filtration) [Miyamoto 1992a]; 24000 Da (1 * 24000, SDS-PAGE) [Miyamoto 1992a]; 24734 Da (1 * 24734, calculation from nucleotide sequence) [Miyamoto 1992b]; 24740 Da (electrospray ion mass spectrometry) [Nakasako 2008]; 25940 Da (freshly purified AMDase) [Kuettner 2008]; 25950 Da (calculated molecular mass, including the C-terminal His-tag) [Kuettner 2008]; 26030 Da (crystals of AMDase can only be obtained after storage of the protein stock solution for about 4-5 weeks at 277 K. Electron spray ionization mass spectrometry measurement of a crystallizable AMDase sample shows two main components: 26025 (32%) and 26101 Da (68%), which are 83 and 159 Da higher than that of freshly purified AMDase (25942 Da)) [Kuettner 2008]; 26100 Da (crystals of AMDase can only be obtained after storage of the protein stock solution for about 4-5 weeks at 277 K. Electron spray ionization mass spectrometry measurement of a crystallizable AMDase sample shows two main components: 26025 (32%) and 26101 Da (68%), which are 83 and 159 Da higher than that of freshly purified AMDase (25942 Da)) [Kuettner 2008]
pH optimum in Bordetella bronchiseptica: 8.5 [Miyamoto 1992a]; 6-11 (activity of mutant enzyme C188S retains maximal activity from pH 6.0 to pH 11., substrate: phenylmalonate) [Matoishi 2004]; 8 (wild-type enzyme, substrate: phenylmalonate) [Matoishi 2004]
pH range in Bordetella bronchiseptica: 6-9 (pH 6.0: about 55% of maximal activity, pH 9: about 80% of maximal activity) [Miyamoto 1992a]; 5-9.5 (pH 5.0: about 50% of maximal activity, pH 9.5: about 55% of maximal activity, substrate: phenylmalonate, wild-type enzyme) [Matoishi 2004]; 6-11 (activity of mutant enzyme C188S retains maximal activity from pH 6.0 to pH 11.0, substrate: phenylmalonate) [Matoishi 2004]
Temperature optimum in Bordetella bronchiseptica: 45 °C [Miyamoto 1992a]
Temperature range in Bordetella bronchiseptica: 45-55 °C (45°C: maximal activity, 55°C: drastically reduced activity above, probably because of inactivation of the enzyme) [Miyamoto 1992a]
pH stability in Bordetella bronchiseptica: 4 (30°C, 30 min, about 60% loss of activity) [Miyamoto 1992a]; 6.5-8.5 (4°C, stable for over 6 months) [Miyamoto 1992a]
Thermal stability in Bordetella bronchiseptica: 30 °C (below, 10 min, stable) [Miyamoto 1992a]; 40 °C (10 min, about 10% loss of activity) [Miyamoto 1992a]; 50 °C (10 min, about 50% loss of activity) [Miyamoto 1992a]; 50 °C (wild-type enzyme, half-life: 32 min) [Miyazaki 1997]; 50 °C (mutant enzymes Cys101Ser, Cys148Ser, Cys171Ser and Cys188Ser, half-life: 12-19 min) [Miyazaki 1997]
Storage in Bordetella bronchiseptica: 4°C, pH 6.5-8.5, stable for over 6 months [Miyamoto 1992a]
Crystal structure in Bordetella bronchiseptica: hanging-drop vapour-diffusion method, crystallized with ammonium sulfate under alkaline pH conditions with the aim of understanding the mechanism of the enantioselective reaction [Nakasako 2008]; vapour-diffusion hanging-drop setup [Kuettner 2008]; G74C/C188S mutant in the liganded form at a resolution of 1.45 A, hanging drop vapor diffusion method, using 1.2 M ammonium sulfate, 15% (w/v) PEG5000, 10 mM bromophenylacetate, 1% (v/v) dioxane, and 70 mM HEPES (pH 7.6) [Obata 2010]
Cloning in Bordetella bronchiseptica: expression in Escherichia coli [Miyamoto 1992b, Fukuyama 1999, Terao 2003, Matoishi 2000, Assmann 2017]; mutant enzymes Cys101Ser, Cys148Ser, Cys171Ser and Cys188Ser expressed in Escherichia coli [Miyazaki 1997]; expressed in Escherichia coli strain JM109 [Terao 2006a]; expressed in Escherichia coli JM109 cells [Terao 2006b]; expressed in Escherichia coli [Terao 2007a, Obata 2010]; overexpressed in Escherichia coli strain DH5alpha-MCR [Nakasako 2008]; cloned and overexpressed in Escherichia coli [Okrasa 2008]; complete gene is cloned into pBAD His A vector, and Escherichia coli Top10 cells are transformed [Kuettner 2008]; expressed in Escherichia coli Top10 cells [Kourist 2011]
Purification in Bordetella bronchiseptica: recombinant enzyme [Miyamoto 1992b]; mutant enzymes Cys101Ser, Cys148Ser, Cys171Ser and Cys188Ser [Miyazaki 1997]; recombinant AMDase [Fukuyama 1999, Terao 2003, Matoishi 2000]; diethylamino ethanol-Toyopearl column chromatography and Butyl-Toyopearl column chromatography [Terao 2006a]; DEAE-Toyopearl column chromatography and Butyl-Toyopearl column chromatography [Terao 2007b]; Ni-NTA affinity chromatography [Kuettner 2008]; Ni-Sepharose column chromatography, gel filtration [Kourist 2011]
Application in Bordetella bronchiseptica: synthesis (synthesis of enantiomeric pure (R)-alpha-fluorophenylacetic acid) [Fukuyama 1999]; synthesis synthesis of the anti-cancer drug (R)-flurbiprofen [Terao 2003]; synthesis asymmetric synthesis of both enantiomers of [alpha-2H]phenylacetic acid [Matoishi 2000]; biotechnology (enzyme is of biotechnological interest for its use in the synthesis of fine chemicals) [Kuettner 2008]; synthesis (by immobilization on an amino C2 acrylate carrier the operational stability of the (S)-selective AMDase variant G74C/M159L/C188G/V43I/A125P/V156L is 158fold increased to a half-life of about 8.6 days. Further optimization is achieved by simple immobilization of the cell lysate) [Assmann 2017]
Names used in Bordetella bronchiseptica: AMDase [Fukuyama 1999, Terao 2003, Matoishi 2000, Matoishi 2004, Terao 2006a, Terao 2006b, Miyamoto 2007a, Terao 2007b, Nakasako 2008, Okrasa 2008, Kuettner 2008, Okrasa 2009, Obata 2010, Wong 2010, Miyauchi 2011, Kourist 2011, Lewin 2015]; AMDase (besides its primary decarboxylase activity, the enzyme has aldolase activity to catalyze the aldol-type condensation of the malonate derivative containing an aldehyde group) [Terao 2007a]; Arylmalonate decarboxylase [Nakasako 2008, Tamura 2008, Okrasa 2008, Kuettner 2008]; aryl/alkenyl malonate decarboxylase [Lewin 2015]

Protein in Enterobacter cloacae: KU1313 [Yatake 2008]
Natural substrates and products in Enterobacter cloacae: (R)-2-(2-naphthyl)propionate -> ? [Yatake 2008]; (R)-2-(2-thienyl)propionate -> ? [Yatake 2008]; (R)-2-phenylpropionate -> ? [Yatake 2008]; (S)-2-(2-naphtyl)propionate -> ? [Yatake 2008]; (S)-2-(2-thienyl)propionate -> ? [Yatake 2008]; (S)-2-phenylpropionate -> ? [Yatake 2008]; 2-methyl-alpha-phenylmalonate -> ? + CO2 [Yatake 2008]; 2-phenylmalonate -> phenylacetate + CO2 [Yatake 2008]
Specific activity in Enterobacter cloacae: 381 µmol/min/mg (butyl-Toyopearl, last purification step) [Yatake 2008]
Molecular weight in Enterobacter cloacae: 24000 Da (SDS-PAGE) [Yatake 2008]
pH optimum in Enterobacter cloacae: 5.5 (maximum activity. pH-activity profiles are different from those of other AMDases) [Yatake 2008]
Temperature optimum in Enterobacter cloacae: 35 °C (AMDase activity reaches its maximum at approximately 35°C. Optimum temperature for AMDase activity is examined in the range of 25-50°C at pH 6.0 with phenylmalonate as the substrate. It decreases to 40% of the maximum at 45°C) [Yatake 2008]
Temperature range in Enterobacter cloacae: 25-50 °C (AMDase activity reaches its maximum at approximately 35°C. Optimum temperature for AMDase activity is examined in the range of 25-50°C at pH 6.0 with phenylmalonate as the substrate) [Yatake 2008]
pH stability in Enterobacter cloacae: 5-11 (no loss of enzyme activity is detected after incubation at 25°C for 60 min in the pH range of 5-11) [Yatake 2008]
Thermal stability in Enterobacter cloacae: 30-45 °C (thermal stability of the enzyme is examined in the range of 30-45°C by measuring the residual activity after a 10 min incubation at specified temperatures using phenylmalonate as the substrate. The enzyme retains 85% activity after incubation at 30°C. The activity dramatically decreases after incubation at 35°C, and it is almost negligible after incubation at 45°C) [Yatake 2008]
Storage in Enterobacter cloacae: enzyme can be stored at 4°C for over 3 months. [Yatake 2008]
Cloning in Enterobacter cloacae: expressed in Escherichia coli [Yatake 2008]
Names used in Enterobacter cloacae: AMDase [Yatake 2008]; Arylmalonate decarboxylase [Yatake 2008]

Protein in Achromobacter sp.: studied in [Miyamoto 2007b]
Substrates and products in Achromobacter sp.: methyl(phenyl)propanedioate -> (2R)-2-phenylpropanoate + CO2 [Miyamoto 2007b]; methyl(thiophen-2-yl)propanedioate -> (2S)-2-thiophen-2-ylpropanoate + CO2 [Miyamoto 2007b]; not active with (2S)-2-methyl-2-phenylbutanoic acid [Miyamoto 2007b]; Phenylmalonate -> Phenylacetate + CO2 (phenylmalonate is phenylpropanedioate) [Miyamoto 2007b]
Specific activity in Achromobacter sp.: 0.72 µmol/min/mg (crude cell extract) [Miyamoto 2007b]; 380 µmol/min/mg (after 528fold purification) [Miyamoto 2007b]
Molecular weight in Achromobacter sp.: 24000 Da (SDS-PAGE) [Miyamoto 2007b]; 24740 Da (calculated from amino acid sequence) [Miyamoto 2007b]
pH optimum in Achromobacter sp.: 8 [Miyamoto 2007b]
pH range in Achromobacter sp.: 5-9 [Miyamoto 2007b]
Temperature optimum in Achromobacter sp.: 40 °C [Miyamoto 2007b]
Temperature range in Achromobacter sp.: 25-50 °C (activity decreases to 70% of the maximum at 25°C and 50°C) [Miyamoto 2007b]
pH stability in Achromobacter sp.: 8.5 (activity markedly decreases above pH 8.5) [Miyamoto 2007b]
Thermal stability in Achromobacter sp.: 30-60 °C (retains 100% activity at 30°C, activity is almost negligible at 60°C) [Miyamoto 2007b]
Storage in Achromobacter sp.: 4°C, 100 mM Tris-HCl pH 8.0, 2 months, 50% loss of activity [Miyamoto 2007b]
Cloning in Achromobacter sp.: expressed in Escherichia coli strain JM109 [Miyamoto 2007b]
Purification in Achromobacter sp.: DEAE-Sepharose column chromatography, DEAE-Toyopearl column chromatography, and Butyl-Toyopearl column chromatography [Miyamoto 2007b]
Names used in Achromobacter sp.: AMDase [Miyamoto 2007b]

Protein in Bordetella bronchiseptica KU1201: studied in [Terao 2006b, Terao 2007a, Terao 2007b]; Q05115 [Nakasako 2008]; Q05115 (KU1201) [Okrasa 2008]
Natural substrates and products in Bordetella bronchiseptica KU1201: 2-aryl-2-methylmalonate -> 2-arylpropionate + CO2 (product: optically active) [Nakasako 2008]; alpha-aryl-alpha-methylmalonate -> alpha-arylpropionate + CO2 [Okrasa 2008]
Substrates and products in Bordetella bronchiseptica KU1201: alpha-methyl-alpha-(alpha-thienyl)malonate -> alpha-(alpha-thienyl)propionate + CO2 (350% activity compared to phenylmalonate, mutant enzyme G74C) [Terao 2006b]; alpha-methyl-alpha-(beta-naphthyl)malonate -> alpha-(beta-naphthyl) propionate + CO2 (720% activity compared to phenylmalonate, mutant enzyme G74C) [Terao 2006b]; alpha-phenylbutyrate -> ? (23% activity compared to phenylmalonate, mutant enzyme G74C) [Terao 2006b]; mutant enzyme G74C is unable to use iso-propyl, n-propyl, as well as carboxylic acid derivatives, such as alcohol, amide, nitrile, and esters as substrates [Terao 2006b]; Phenylmalonate -> Phenylacetate + CO2 (100% activity, mutant enzyme G74C) [Terao 2006b]; Phenylmalonate -> Phenylacetate + CO2 [Terao 2007a, Terao 2007b, Okrasa 2008]; [2-(2-oxoethyl)phenyl]propanedioate -> 2-hydroxy-2,3-dihydro-1H-indene-1-carboxylate + CO2 (aldole reaction) [Terao 2007a]; alpha-methyl-alpha-(alpha-thienyl)malonate -> alpha-(alpha-thienyl)propionate + CO2 [Terao 2007b]; alpha-methyl-alpha-(beta-naphthyl)malonate -> alpha-(beta-naphthyl) propionate + CO2 [Terao 2007b]; 2-aryl-2-methylmalonate -> 2-arylpropionate + CO2 [Okrasa 2008]; 2-methyl-2-phenylmalonate -> 2-phenylpropanoate + CO2 [Okrasa 2008]; 2-phenyl-2-methylmalonate -> (2R)-phenylpropionate + CO2 [Okrasa 2008]

References:
[Miyamoto 1992a] Miyamoto, K.; Ohta, H. Purification and properties of a novel acylmalonate decarboxylase from Alcaligenes bronchisepticus KU 1201 (1992), Eur. J. Biochem., 210, 475-481.
[Miyamoto 1992b] Miyamoto, K.; Ohta, H. Cloning and heterologous expression of a novel arylmalonate decarboxylase gene from Alcaligenes bronchisepticus KU 1201 (1992), Appl. Microbiol. Biotechnol., 38, 234-248.
[Miyazaki 1997] Miyazaki, M.; Kakidani, H.; Hanzawa, S.; Ohta, H. Cysteine 188 revealed as being critical for the enzyme acticity of arylmalonate decarboxylase by site-directed mutagenesis (1997), Biol. Chem. Soc. Jpn., 70, 2765-2769.
[Fukuyama 1999] Fukuyama, Y.; Matoishi, K.; Iwasaki, M.; Takizawa, E.; Miyazaki, M.; Ohta, H.; Hanzawa, S.; Kakidani, H.; Sugai, T. Preparative-scale Enzyme-catalyzed Synthesis of (R)-?-Fluorophenylacetic Acid. (1999), Biosci. Biotechnol. Biochem., 63, 1664-1666.
[Terao 2003] Terao, Y.; Ijima, Y.; Kakidani, H.; Ohta, H. Enzymatic synthesis of (R)-flurbiprofen (2003), Bull. Chem. Soc. JPN, 76, 2395-2397.
[Matoishi 2000] Matoishi, K.; Kakidani, H.; Suzuki, M.; Sugai, T.; Ohta, H.; Hanzawa, S. The first synthesis of both enantiomers of [alpha-2H]phenylacetic acid in high enantiomeric excess (2000), Chem. Commun. (Camb.), 2000, 1519-1520.
[Ijima 2005] Ijima, Y.; Matoishi, K.; Terao, Y.; Doi, N.; Yanagawa, H.; Ohta, H. Inversion of enantioselectivity of asymmetric biocatalytic decarboxylation by site-directed mutagenesis based on the reaction mechanism (2005), Chem. Commun. (Camb.), 2005, 877-879.
[Matoishi 2004] Matoishi, K.; Ueda, M.; Miyamoto, K.; Ohta, H. Mechanism of asymmetric decarboxylation of alpha-aryl-alpha-methylmalonate catalyzed by arylmalonate decarboxylase originated from Alcaligenes bronchisepticus (2004), J. Mol. Catal. B, 27, 161-168.
[Terao 2006a] Terao, Y.; Miyamoto, K.; Ohta, H. Improvement of the activity of arylmalonate decarboxylase by random mutagenesis (2006), Appl. Microbiol. Biotechnol., 73, 647-653.
[Terao 2006b] Terao, Y.; Miyamoto, K.; Ohta, H. Introduction of single mutation changes arylmalonate decarboxylase to racemase (2006), Chem. Commun. (Camb. ), 34, 3600-3602.
[Terao 2007a] Terao, Y.; Miyamoto, K.; Ohta, H. The aldol type reaction catalyzed by arylmalonate decarboxylase - a decarboxylase can catalyze an entirely different reaction, aldol reaction - (2007), Chem. Lett., 36, 420-421.
[Miyamoto 2007a] Miyamoto, K.; Tsutsumi, T.; Terao, Y.; Ohta, H. Stereochemistry of decarboxylation of arylmalonate catalyzed by mutant enzymes (2007), Chem. Lett., 36, 656-657.
[Miyamoto 2007b] Miyamoto, K.; Yatake, Y.; Tamura, K.; Terao, Y.; Ohta, H. Purification and characterization of arylmalonate decarboxylase from Achromobacter sp. KU1311 (2007), J. Biosci. Bioeng., 104, 263-267.
[Terao 2007b] Terao, Y.; Ijima, Y.; Miyamoto, K.; Ohta, H. Inversion of enantioselectivity of arylmalonate decarboxylase via site-directed mutation based on the proposed reaction mechanism (2007), J. Mol. Catal. B, 45, 15-20.
[Nakasako 2008] Nakasako, M.; Obata, R.; Okubo, R.; Nakayama, S.; Miyamoto, K.; Ohta, H. Crystallization and preliminary X-ray diffraction experiments of arylmalonate decarboxylase from Alcaligenes bronchisepticus (2008), Acta Crystallogr. Sect. F, 64, 610-613.
[Yatake 2008] Yatake, Y.; Miyamoto, K.; Ohta, H. Screening, cloning, expression, and purification of an acidic arylmalonate decarboxylase from Enterobacter cloacae KU1313 (2008), Appl. Microbiol. Biotechnol., 78, 793-799.
[Tamura 2008] Tamura, K.; Terao, Y.; Miyamoto, K.; Ohta, H. Asymmetric decarboxylation of alpha -hydroxy- and alpha -amino-alpha -phenylmalonate catalyzed by arylmalonate decarboxylase from Alcaligenes bronchisepticus (2008), Biocatal. Biotransform., 26, 253-257.
[Okrasa 2008] Okrasa, K.; Levy, C.; Hauer, B.; Baudendistel, N.; Leys, D.; Micklefield, J. Structure and mechanism of an unusual malonate decarboxylase and related racemases (2008), Chem. Eur. J., 14, 6609-6613.
[Kuettner 2008] Kuettner, E.B.; Keim, A.; Kircher, M.; Rosmus, S.; Straeter, N. Active-site mobility revealed by the crystal structure of arylmalonate decarboxylase from Bordetella bronchiseptica (2008), J. Mol. Biol., 377, 386-394.
[Okrasa 2009] Okrasa, K.; Levy, C.; Wilding, M.; Goodall, M.; Baudendistel, N.; Hauer, B.; Leys, D.; Micklefield, J. Structure-guided directed evolution of alkenyl and arylmalonate decarboxylases (2009), Angew. Chem. Int. Ed. Engl., 48, 7691-7694.
[Obata 2010] Obata, R.; Nakasako, M. Structural basis for inverting the enantioselectivity of arylmalonate decarboxylase revealed by the structural analysis of the Gly74Cys/Cys188Ser mutant in the liganded form (2010), Biochemistry, 49, 1963-1969.
[Wong 2010] Wong, L.S.; Okrasa, K.; Micklefield, J. Site-selective immobilisation of functional enzymes on to polystyrene nanoparticles (2010), Org. Biomol. Chem., 8, 782-787.
[Miyauchi 2011] Miyauchi, Y.; Kourist, R.; Uemura, D.; Miyamoto, K. Dramatically improved catalytic activity of an artificial (S)-selective arylmalonate decarboxylase by structure-guided directed evolution (2011), Chem. Commun. (Camb. ), 47, 7503-7505.
[Kourist 2011] Kourist, R.; Miyauchi, Y.; Uemura, D.; Miyamoto, K. Engineering the promiscuous racemase activity of an arylmalonate decarboxylase (2011), Chemistry, 17, 557-563.
[Gassmeyer 2016] Gassmeyer, S.; Wetzig, J.; Mügge, C.; Assmann, M.; Enoki, J.; Hilterhaus, L.; Zuhse, R.; Miyamoto, K.; Liese, A.; Kourist, R. Arylmalonate decarboxylase-catalyzed asymmetric synthesis of both enantiomers of optically pure flurbiprofen (2016), ChemCatChem, 8, 916-921 .
[Lewin 2015] Lewin, R.; Goodall, M.; Thompson, M.L.; Leigh, J.; Breuer, M.; Baldenius, K.; Micklefield, J. Enzymatic enantioselective decarboxylative protonation of heteroaryl malonates (2015), Chemistry, 21, 6557-6563 .
[Assmann 2017] Assmann, M.; Muegge, C.; Gassmeyer, S.K.; Enoki, J.; Hilterhaus, L.; Kourist, R.; Liese, A.; Kara, S. Improvement of the process stability of arylmalonate decarboxylase by immobilization for biocatalytic profen synthesis (2017), Front. Microbiol., 8, 448 .